Ubiquinone biosynthesis in Xenopus tropicalis (Western clawed frog) (Silurana tropicalis)

Class: Cofactor biosynthesis

Member: Ubiquinone biosynthesis protein COQ4 homolog, mitochondrial, gene coq4, UniProt Q28CM7, EC 4.1.1.130
  a 4-hydroxy-3-methoxy-5-(all-trans-polyprenyl)benzoate + H(+) = a 2-methoxy-6-(all-trans-polyprenyl)phenol + CO2 [RHEA:81179]
  Cofactors: Zn(2+)
  Location: Mitochondrion inner membrane; Peripheral membrane protein; Matrix side
  Evidence for the pathway: by sequence model
Member: Ubiquinone biosynthesis monooxygenase COQ6, mitochondrial, gene coq6, UniProt Q6DF46, EC 1.14.15.45, 1.14.15.46
  a 4-hydroxy-3-(all-trans-polyprenyl)benzoate + 2 reduced [2Fe-2S]-[ferredoxin] + O2 + 2 H(+) = a 3,4-dihydroxy-5-(all-trans-polyprenyl)benzoate + 2 oxidized [2Fe-2S]-[ferredoxin] + H2O [RHEA:81195]
  a 2-methoxy-6-(all-trans-polyprenyl)phenol + 2 reduced [2Fe-2S]-[ferredoxin] + O2 + 2 H(+) = a 2-methoxy-6-(all-trans-polyprenyl)benzene-1,4-diol + 2 oxidized [2Fe-2S]-[ferredoxin] + H2O [RHEA:81183]
  Cofactors: FAD
  Location: Mitochondrion inner membrane; Peripheral membrane protein; Matrix side. Golgi apparatus. Cell projection
  Function: FAD-dependent monooxygenase required for two non-consecutive steps during ubiquinone biosynthesis. Required for the C5-ring hydroxylation during ubiquinone biosynthesis by catalyzing the hydroxylation of 4-hydroxy-3-(all-trans-polyprenyl)benzoic acid to 3,4-dihydroxy-5-(all-trans-polyprenyl)benzoic acid. Also acts downstream of coq4, for the C1-hydroxylation during ubiquinone biosynthesis by catalyzing the hydroxylation of 2-methoxy-6-(all-trans-polyprenyl)phenol to 2-methoxy-6-(all-trans-polyprenyl)benzene-1,4-diol. The electrons required for the hydroxylation reaction are funneled indirectly to coq6 from NADPH via a ferredoxin/ferredoxin reductase system.
  Evidence for the pathway: by sequence model
Member: Ubiquinone biosynthesis protein COQ9, mitochondrial, gene coq9, UniProt Q5RJV0
  Location: Mitochondrion
  Function: Membrane-associated protein that warps the membrane surface to access and bind aromatic isoprenes with high specificity, including ubiquinone (CoQ) isoprene intermediates and presents them directly to COQ7, therefore facilitating the COQ7-mediated hydroxylase step. Participates in the biosynthesis of coenzyme Q, also named ubiquinone, an essential lipid-soluble electron transporter for aerobic cellular respiration.
  Evidence for the pathway: by similarity
Member: UbiA prenyltransferase domain-containing protein 1, gene ubiad1, UniProt Q28HR4, EC 2.5.1.-, 2.5.1.39
  menadiol + (2E,6E,10E)-geranylgeranyl diphosphate => menaquinol-4 + diphosphate [RHEA:74083]
  all-trans-decaprenyl diphosphate + 4-hydroxybenzoate => 4-hydroxy-3-(all-trans-decaprenyl)benzoate + diphosphate [RHEA:44564]
  Location: Endoplasmic reticulum membrane; Multi-pass membrane protein. Golgi apparatus membrane; Multi-pass membrane protein. Mitochondrion membrane; Multi-pass membrane protein
  Evidence for the pathway: by similarity
